ESD (esterase D)
Signalling relations curated in SPIKE. Organism: Homo sapiens.

Interacts with: HLA-B (Y2H) [PMID 17145710]; MCC (Y2H) [PMID 17145710]; TRAF6 (Y2H) [PMID 17145710]